Possible Homo sapiens genes, matched automatically to the figure's text: NFKB1, TLR6, TLR7, IL6, TLR10, TLR8, TNF, TLR4, TLR5, IL1B, TLR3, HMGB1, TLR1, TLR2, TLR9

Caption: This figure describes the molecular pathways involved in microbiota-host interactions and the development of oral mucositis. The detection of microbial components (PAMPs) and endogenous damage-associated molecular patterns (DAMPs and HMGB1) by pattern recognition receptors such as Toll-like receptors triggers a cascade of cellular signals, resulting in activation of NF-κB (among other pathways) that contribute to amplify proinflammatory cytokines and apoptosis. The use of probiotic bacteria has the ability to activate pathways that are involved in the reduction of inflammatory signaling and apoptosis through the downregulation of the innate immune response of the epithelial cells by way of inactivation of the NF-κB pathway. DAMP, damage-associated molecular pattern; HMGB1, high-mobility group box-1; IL, interleukin; NF-κB, nuclear factor-κB; PAMP, pathogen-associated molecular pattern; TNF, tumor necrosis factor.
Paper: Host-Microbiome Cross-talk in Oral Mucositis. R.M. Vasconcelos, et al. J Dent Res. 2016 Jul;95(7):725-733. PMC4914867, Figure 3
Pathway figure: This figure describes the molecular pathways involved in microbiota-host interactions and the development of oral mucositis
